A compound

Properties:
Formula: C6H14O12P2
Exact mass: 339.9961
Mol weight: 340.12

The compound described above: D-Mannose 1,6-bisphosphate
KEGG compound C03693

Cross-references:
PubChem: 6467
ChEBI: 4209
J-GLOBAL: J2.744.831C
